Pregnenolone Drug Metabolism Action Pathway (PW145517)

Organism: Homo sapiens
Category: Drug Action

Compounds and other labels in the diagram:
Pregnenolone